A lipid-related gene of Homo sapiens (LIPID MAPS Proteome Database).

EC Number: 2.3.1.20
Summary: Acyl-CoA:monoacylglycerol acyltransferase (MOGAT; EC 2.3.1.22) catalyzes the synthesis of diacylglycerol from 2-monoacylglycerol and fatty acyl-CoA (Cheng et al., 2003 [PubMed 12618427]).[supplied by OMIM, Mar 2008]
Biophysicochemical Properties: Kinetic parameters: Vmax=9.3 nmol/min/mg enzyme with diacylglycerol as substrate ; Vmax=22.8 nmol/min/mg enzyme with 2-monoacylglycerol as substrate ;
Catalytic Activity: Acyl-CoA + 1,2-diacylglycerol = CoA + triacylglycerol.
Catalytic Activity: Acyl-CoA + 2-acylglycerol = CoA + diacylglycerol.
Function: Catalyzes the formation of diacylglycerol from 2- monoacylglycerol and fatty acyl-CoA. Also able to catalyze the terminal step in triacylglycerol synthesis by using diacylglycerol and fatty acyl-CoA as substrates. Has a preference toward palmitoyl-CoA and oleoyl-CoA. May be involved in absorption of dietary fat in the small intestine by catalyzing the resynthesis of triacylglycerol in enterocytes.
Pathway: Glycerolipid metabolism; triacylglycerol biosynthesis.
Similarity: Belongs to the diacylglycerol acyltransferase family.
Subcellular Location: Endoplasmic reticulum membrane {ECO
Tissue Specificity: Selectively expressed in the digestive system. Highly expressed in the ileum, and at lower level in jejunum, duodenum, colon, cecum and the rectum. Not expressed in the stomach and the esophagus and trachea. Expressed at very low level in liver.
KEGG pathways: Fat digestion and absorption; Glycerolipid metabolism
GO function: 2-acylglycerol O-acyltransferase activity (IEA); diacylglycerol O-acyltransferase activity (IEA)
GO process: glycerol metabolic process (IEA); triglyceride biosynthetic process (IEA)
GO component: endoplasmic reticulum (IEA); integral component of membrane (IEA)
Domains: Diacylglycerol acyltransferase

Name of this entry: MOGAT3, monoacylglycerol O-acyltransferase 3 (Homo sapiens).